Pathway: tricarboxylic acid cycle
Organism: Bacillus cereus (strain ATCC 10987 / NRS 248)

Class: Carbohydrate metabolism

Sub-pathway: oxaloacetate from (S)-malate (quinone route)
Step 1 of 1: Probable malate:quinone oxidoreductase, gene mqo (BCE_3011), UniProt Q735Z0, EC 1.1.5.4
  (S)-malate + a quinone = a quinol + oxaloacetate [RHEA:46012]
  Cofactors: FAD
  Evidence for the pathway: by sequence model

Sub-pathway: succinate from succinyl-CoA (ligase route)
Step 1 of 1: Succinate--CoA ligase [ADP-forming] subunit beta, gene sucC (BCE_3878), UniProt Q732N4, EC 6.2.1.5
  succinyl-CoA + ADP + phosphate => succinate + ATP + CoA [RHEA:17661]
  succinyl-CoA + GDP + phosphate => GTP + succinate + CoA [RHEA:22120]
  Cofactors: Mg(2+)
  Evidence for the pathway: by sequence model
